Organism: Lysinibacillus sphaericus (strain C3-41)

Sub-pathway: protein N(6)-(lipoyl)lysine from octanoyl-[acyl-carrier-protein]
Member: Octanoyl-[GcvH]:protein N-octanoyltransferase, gene lipL (Bsph_0948), UniProt B1I022, EC 2.3.1.204
  N(6)-octanoyl-L-lysyl-[glycine-cleavage complex H protein] + L-lysyl-[lipoyl-carrier protein] = N(6)-octanoyl-L-lysyl-[lipoyl-carrier protein] + L-lysyl-[glycine-cleavage complex H protein] [RHEA:20213]
  Function: Catalyzes the amidotransfer (transamidation) of the octanoyl moiety from octanoyl-GcvH to the lipoyl domain of the E2 subunit of lipoate-dependent enzymes.
  Evidence for the pathway: by sequence model
Member: Octanoyltransferase LipM, gene lipM (Bsph_3557), UniProt B1HS22, EC 2.3.1.181
  octanoyl-[ACP] + L-lysyl-[protein] = N(6)-octanoyl-L-lysyl-[protein] + holo-[ACP] + H(+) [RHEA:17665]
  Function: Catalyzes the transfer of endogenously produced octanoic acid from octanoyl-acyl-carrier-protein onto the lipoyl domain of GcvH, an intermediate carrier during protein lipoylation.
  Evidence for the pathway: by sequence model

Pathway: protein lipoylation via endogenous pathway (protein modification) in Lysinibacillus sphaericus (strain C3-41).
